Pathway figure: Subcellular localization of the cholesterol biosynthetic pathway in mammalian cells
Paper: Functional Peroxisomes Are Essential for Efficient Cholesterol Sensing and Synthesis. Khanichi N. Charles, et al. Front Cell Dev Biol. 2020;8:560266. PMC7677142, F1
Automatic matches of the figure's words to Homo sapiens gene names (unchecked): BAAT, SSD, INSIG1, SCAP

Caption: (A) Subcellular localization of the cholesterol biosynthetic pathway in mammalian cells. Blue fonts indicate SREBP-2-regulated cholesterol biosynthetic enzymes. With the exception of HMGCR, all enzymes for the conversion of acetyl-CoA to farnesyl diphosphate contain functional peroxisomal targeting signals. Acetyl-CoA derived from peroxisomal β-oxidation of very long-chain fatty acids and dicarboxylic acids is channeled to cholesterol synthesis inside peroxisomes (; ). Farnesyl diphosphate leaves the peroxisomes and is converted either to cholesterol in the ER or to nonsterol isoprenoids. The conversion of acetyl-CoA to HMG-CoA also occurs in the cytoplasm. The mitochondrial and peroxisomal acetoacetyl-CoA thiolase and the cytosolic and peroxisomal HMG-CoA synthase are encoded by single genes, respectively. In hepatocytes, the conversion of cholesterol to bile acids also partly takes place in peroxisomes. The primary C24-bile acids are formed from C27-bile acid intermediates by peroxisomal β-oxidation of the side chain, followed by conjugation of the C24-bile acids to glycine or taurine by the peroxisomal enzyme BAAT. Figure modified from Figure 1 in . (B) Regulation of the SREBP-2 pathway. The precursor SREBP-2 is embedded as inactive transcription factor in ER membranes. In the presence of cholesterol and hydroxysterols (e.g., 25-hydroxycholesterol, 27-hydroxycholesterol), the SCAP-SREBP-2 complex is retained in the ER by interaction with INSIG proteins. Whereas cholesterol binds to SCAP and induces a conformational change in SCAP through which it binds to INSIGs, hydroxysterols bind to INSIGs and cause INSIGs to bind to SCAP. In the absence of sterols, INSIGs dissociate from SCAP, whereupon the INSIGs are ubiquitinated and degraded in proteasomes. The SCAP-SREBP-2 complex is loaded into COPII-coated vesicles and transported to the Golgi. In the Golgi SREBPs are processed sequentially by Site-1 and Site-2 proteases to release the N-terminal transcription factor domain that then enters the nucleus and activates SRE (sterol regulatory element)-containing genes. Figure modified from Figure 2 in .
